N/A, Parent compound is converted to the reactive metabolite and forms free radicals leading to oxidation of heme iron(II) in hemoglobin to iron(III) leads to Increase, Oxidative Stress
Key event relationship 3323, AOP-Wiki
Upstream event: N/A, Parent compound is converted to the reactive metabolite and forms free radicals leading to oxidation of heme iron(II) in hemoglobin to iron(III)
Downstream event: Increase, Oxidative Stress

Part of:
- Oxidation of iron in hemoglobin leading to hematotoxicity (AOP 31)